bZIP transcription factor complex, ATF2-ATF2
Organism: Homo sapiens
Complex Portal accession: CPX-6406
Also called: ATF2 transcription factor complex
Assembly: Homodimer

Transcription factor complex which binds to a specific DNA consensus sequence to regulate transcription.

Properties: Dimerization is mediated by the basic leucine-zipper (bZIP) 60-80 amino acid domain, consisting of a highly conserved DNA binding basic region and a more diversified leucine zipper dimerization region. The latter domain adopts an alpha helical structure where leucine, or leucine-like, side chains line up on the same side of the helix and interact with the alpha helix of the leucine zipper of the other family member to enable dimer formation. DNA binding specificity appears to be linked to low-affinity binding sites which guide transcription factors to their cognate target sites.

Gene Ontology: regulation of transcription by RNA polymerase II (GO:0006357); nucleus (GO:0005634); RNA polymerase II transcription regulatory region sequence-specific DNA binding (GO:0000977); DNA-binding transcription factor activity, RNA polymerase II-specific (GO:0000981); RNA polymerase II transcription regulator complex (GO:0090575)

Components:
ATF2 (Cyclic AMP-dependent transcription factor ATF-2, UniProt P15336), 2 copies

Evidence: physical interaction evidence used in manual assertion (ECO:0000353); intact:EBI-26597655
References: PMID 31799611, PMID 28186491, PMID 23661758